N-palmitoylmethionine
Mus musculus, Comparative Toxicogenomics Database, MeSH C526460

Effects on cell and tissue processes:
- [Dronabinol affects lipid metabolic process] which results in increased abundance of N-palmitoylmethionine, in Mesencephalon (PMID 29408467)
- [Dronabinol affects lipid metabolic process] which results in increased abundance of N-palmitoylmethionine, in Cerebral Cortex (PMID 29408467)
